Curated chemical-gene interactions, Comparative Toxicogenomics Database
Organism: organism not stated

Interactions in context:
- the compound binds to and results in decreased activity of CRHR2 protein (PMID 11751155, 15652653, 15831766)

Compound: astressin-2B (MeSH C528574)
